MNXR171397: L-lysine,2-oxoglutarate:oxygen oxidoreductase (4-halogenating)

Reaction: L-lysine (MNXM1364268) + 2-oxoglutarate (MNXM1368744) + H(+) (MNXM1) + O2 (MNXM735438) + chloride (MNXM735978) = CO2 (MNXM13) + succinate (MNXM25) + 4-chloro-L-lysine (MNXM747057) + H2O (WATER)
Mass and charge balanced.
EC numbers: 1.14.20.-

The same reaction in each source database:
- KEGG R12407 (L-lysine,2-oxoglutarate:oxygen oxidoreductase (4-halogenating)): L-Lysine + 2-Oxoglutarate + Oxygen + Cl- + H+ <=> 4-Chloro-L-lysine + Succinate + CO2 + H2O
- Rhea 59884: L-lysine + chloride + 2-oxoglutarate + O2 + H(+) = 4-chloro-L-lysine + succinate + CO2 + H2O
